Relations of Homo sapiens IL13 in Comparative Toxicogenomics Database, through Pathway Commons
Pathway Commons computed the links between genes from records about chemicals. Many just mean that two genes share a chemical or a treatment in the cited papers.

IL13 catalyses a step that precedes the step catalysed by GPX1 [PMID 8428933, 15184668, 24518246]; GPX2 [PMID 8428933, 24518246]; GSTP1 [PMID 15231573, 24518246]; GSTZ1 [PMID 1846734, 24518246]; MPO [PMID 24518246, 34085520]; SOD1 [PMID 19243126, 24518246]; SOD2 [PMID 22429591, 24518246].
IL13 changes the state of AKT1 [PMID 24518246, 30296409]; ALB [PMID 23246481, 24518246]; AMY1A [PMID 24518246, 32714076]; APP [PMID 22906069, 24518246, 25211009]; AS3MT [PMID 24518246, 27721063]; ATM [PMID 24518246, 30296409]; ATP7A [PMID 21242307, 24518246]; ATP7B [PMID 21242307, 24518246]; BECN1 [PMID 20525898, 24518246]; BID [PMID 15799720, 16157298, 16647178, 21431366, 24518246]; BRD4 [PMID 24518246, 24759736]; CASP3 [PMID 9989825, 10936186, 12672908, 14505808, 14753751, 15242773 and 34 more]; CASP7 [PMID 24518246, 34077701]; CASP9 [PMID 12626342, 15876423, 20878536, 24518246, 25005833, 25108166 and 3 more]; CAV1 [PMID 21705337, 24518246, 25512378]; CAVIN1 [PMID 21705337, 24518246]; CCL11; CCL2 [PMID 18303122, 24518246, 26766292, 33491125]; CCL21 [PMID 24518246, 33491125]; CCL25 [PMID 24518246, 33491125]; CCL26 [PMID 24518246, 33491125]; CCL5 [PMID 21963154, 24518246]; CD59 [PMID 12361925, 17045307, 24518246]; CDH1 [PMID 18791180, 24518246]; CDH5 [PMID 24211779, 24518246].
IL13 changes the state of CDKN1A [PMID 24518246, 29486183]; CEBPB [PMID 9378980, 24518246]; CLU [PMID 21242307, 24518246]; CSF2; CTNNB1 [PMID 24211779, 24518246]; CXCL1 [PMID 24518246, 33491125]; CXCL5 [PMID 24518246, 33491125]; CXCL6 [PMID 24518246, 33491125]; CXCL8 [PMID 8969274, 15337792, 19706323, 20302854, 20457211, 24518246 and 3 more]; CYCS [PMID 20525898, 24518246]; DKK4 [PMID 24518246, 33491125]; EDN1 [PMID 14623829, 20021702, 24518246]; EIF4E [PMID 9545260, 24518246]; EIF4EBP1 [PMID 9545260, 24518246]; FGF2 [PMID 8849686, 24518246]; FGFR1 [PMID 8849686, 24518246]; FN1 [PMID 15086456, 24518246]; HMGB1 [PMID 17513788, 24518246]; HMOX1 [PMID 21552291, 24518246]; HPRT1 [PMID 7508562, 22539617, 24518246]; HSPA1A [PMID 17513788, 24518246]; ICAM1 [PMID 24518246, 28214884]; IKBKG [PMID 24518246, 30296409]; IL18 [PMID 18951874, 24518246]; IL1B [PMID 24518246, 26091108, 29274434].
IL13 changes the state of IL1R1 [PMID 16354686, 24518246]; IL22 [PMID 24518246, 33491125]; IL6 [PMID 9378980, 10022265, 19457452, 19706323, 24518246, 24759736 and 4 more]; IL6ST [PMID 24518246, 33491125]; JAK1; KEAP1 [PMID 24518246, 25742418]; LHB [PMID 24518246, 33491125]; MAP2K7 [PMID 24518246, 28939911]; MAP3K5 [PMID 24518246, 28939911]; MAPK1; MAPK3; MDM2 [PMID 21552291, 24518246]; MIF [PMID 24518246, 33491125]; MMP2 [PMID 15531749, 24518246]; MMP9 [PMID 15531749, 24518246]; MTOR [PMID 24518246, 30296409]; MYD88 [PMID 16354686, 24518246]; NFE2L2 [PMID 24518246, 24866057, 29486183]; NFKB1 [PMID 9378980, 9973483, 10022265, 11961005, 24518246]; NFKBIA [PMID 21347231, 24518246]; NOS3 [PMID 19105596, 24518246]; NOTCH1 [PMID 24518246, 25108166]; PARP1 [PMID 14505808, 15228596, 15876423, 18977016, 19557877, 19815691 and 12 more]; PIK3C3 [PMID 20525898, 24518246]; PTK2 [PMID 11181820, 11329530, 12177198, 12472888, 12642403, 14505808 and 49 more].
IL13 changes the state of RELA [PMID 9378980, 9973483, 10022265, 11961005, 24518246, 24759736]; SELE [PMID 24518246, 28214884]; SIRT1 [PMID 24518246, 25512378]; SOD1 [PMID 15096637, 15620721, 24518246, 31162603]; SP1 [PMID 19105596, 24518246]; SPP1 [PMID 24518246, 33491125]; SREBF2 [PMID 18032389, 24518246]; STAT6 [PMID 23124025, 26091108]; TNF [PMID 7539275, 11726202, 19926933, 23691207, 24518246, 26766292 and 1 more]; TNFRSF1A [PMID 15550384, 24518246, 33491125]; TNFSF13B [PMID 24518246, 33491125]; TP53 [PMID 15242773, 21552291, 24518246]; TRAF6 [PMID 16354686, 24518246]; VCAM1 [PMID 24518246, 28214884]; VDAC1 [PMID 20937774, 24518246, 28343033]; VDAC2 [PMID 24518246, 29229420]; VEGFA [PMID 19910455, 24518246]; XBP1 [PMID 23885834, 24518246].
IL13 controls consumption of diaziquone [PMID 24518246]; diquat [PMID 24518246]; paraquat [PMID 24518246].
IL13 controls expression of CASP1 [PMID 26091108]; CCL11 [PMID 12576300]; CCL18 [PMID 16890758]; CCL26; CCR7 [PMID 18952292]; CLDN1; CXCL8 [PMID 15869882, 30169750]; FLG; HRNR; IL6 [PMID 15869882]; IVL; LORICRIN; MUC1 [PMID 18952292]; MUC5AC; PRKD1 [PMID 37182445]; PRKD2 [PMID 37182445]; PRKD3 [PMID 37182445]; SPDEF; TJP1; TLR2 [PMID 30169750].
IL13 controls production of hydrogen peroxide [PMID 24518246].
IL13 has its expression controlled by CCL2 [PMID 18514500]; IL4; TNF [PMID 16173061].
IL13 has its state changed by ABCB1 [PMID 15112361, 31672514]; ABCC1 [PMID 12018890, 12485947, 12504668, 15498506, 15561710, 15845416 and 7 more]; ABCC11 [PMID 20718756, 27605418]; ABCC2 [PMID 15864128, 27605418, 29681089, 32725971, 36549504]; ABCC4 [PMID 21483698, 27605418]; ABCG2 [PMID 17032904, 17079650, 18214930, 18829547, 19232821, 20332504 and 2 more]; ACE [PMID 14738173, 15788148]; ADRB2 [PMID 15788148, 17369603]; AGTR1 [PMID 26599707, 32725971, 36549504]; AKR7A2 [PMID 17079650, 18214930, 22001351]; ANXA1 [PMID 15788148, 21777521]; APP [PMID 32725971, 33971107, 36549504]; AQP9 [PMID 15336539, 16968895, 19080345, 19100828, 23563754, 25953102]; ARID5B [PMID 24712521, 27605418]; ATP7B [PMID 17079650, 18214930, 24368744]; BGN [PMID 17079650, 18214930, 35234341]; BICD1 [PMID 31846791, 32725971, 36549504]; BMI1 [PMID 17079650, 18214930, 21445297]; CAT [PMID 10899936, 15788148, 30477822, 32725971, 36549504]; CDH13 [PMID 30476760, 32725971, 36549504]; CSF3 [PMID 19080345, 22940758]; CXCL8 [PMID 17079650, 18214930, 28238931]; CYP1A1 [PMID 17079650, 18214930, 29627601, 29681089, 32725971, 35395335 and 1 more]; CYP1A2 [PMID 1302044, 16083514, 17079650, 18214930, 29681089, 31102647 and 3 more]; CYP2B6 [PMID 29681089, 32725971, 36549504].
IL13 has its state changed by CYP2C19 [PMID 17079650, 18214930, 29681089, 31102647, 32725971, 36549504]; CYP2D6 [PMID 17079650, 18214930, 29681089, 31102647, 32725971, 36549504]; CYP2E1 [PMID 1302044, 10573527, 16083514, 17079650, 18214930]; CYP3A4 [PMID 17079650, 18214930, 25451576, 27485346, 31102647]; CYP3A5 [PMID 17079650, 18214930, 26302866]; DEK [PMID 17079650, 18214930, 28558019]; DUSP1 [PMID 15788148, 21911040]; EGF [PMID 15788148, 17805209]; EPO [PMID 17079650, 18214930, 22013135]; FGF20 [PMID 12360478, 15788148]; FLOT1 [PMID 22300531, 22669515]; FLOT2 [PMID 22300531, 22669515]; GCLC [PMID 11673643, 12504668, 16599007, 17079650, 17724089, 18214930 and 3 more]; GCLM [PMID 12975258, 17079650, 17724089, 18214930, 32715377]; GEMIN4 [PMID 32725971, 36549504]; GRB14 [PMID 27281273, 32725971, 36549504]; GSK3B [PMID 17079650, 18214930, 25246272]; GSS [PMID 17079650, 18214930, 18487201]; GSTA1 [PMID 16890185, 17079650, 18214930]; GSTM1 [PMID 17079650, 18214930, 21925487, 25420021]; GSTM2 [PMID 10905636, 15788148]; GSTM3 [PMID 10905636, 15788148]; GSTP1 [PMID 22228263, 24117884, 30477822, 32725971, 36549504]; HIF1A [PMID 15788148, 20042640]; HLA-B [PMID 23541086].
IL13 has its state changed by HMOX1 [PMID 15602829, 15788148, 17079650, 18214930, 19428335, 22155307]; HPGD [PMID 15788148, 19584167]; IL10 [PMID 7582491, 12548226, 15788148]; IL1A [PMID 8218930, 15167967, 15788148, 21513769]; IL1B [PMID 1515551, 7582491, 9266823, 10802230, 11229466, 11854442 and 28 more]; IL1F10 [PMID 31846791, 32725971, 36549504]; IL1RN [PMID 31846791, 32725971, 36549504]; IL6 [PMID 25133672, 26911440, 32725971, 36549504]; INS [PMID 17079650, 18214930, 26739624]; KCNQ1 [PMID 27281273, 32725971, 36549504]; KEAP1 [PMID 17079650, 18214930, 21972102]; KLF4 [PMID 17079650, 18214930, 21833590]; MIR149 [PMID 32725971, 34331613, 36549504]; MPO [PMID 17079650, 18214930, 22331489, 25531135, 31288001]; MTHFR [PMID 24241962, 27605418]; MYC [PMID 12226097, 17079650, 18214930]; NAT2 [PMID 29681089, 32725971, 36549504]; NFE2L2 [PMID 11287661, 17079650, 18214930, 19608619, 20124447, 22546375 and 4 more]; NNMT [PMID 17079650, 18214930, 31909875]; NOS2 [PMID 15788148, 21147091]; NQO1 [PMID 17079650, 18214930, 19608619, 21034357]; OTUB1 [PMID 17079650, 18214930, 35234341]; PARK7 [PMID 17079650, 18214930, 18331584]; PDGFA [PMID 15788148, 19201774]; PDGFRB [PMID 17079650, 18214930, 29857117].
IL13 has its state changed by PLD1 [PMID 15788148, 17640750]; PLD2 [PMID 15788148, 17640750]; PON1 [PMID 17079650, 18214930, 20079818]; PON3 [PMID 17079650, 18214930, 20079818]; PRKAA2 [PMID 29753072, 32725971, 36549504]; PSEN1 [PMID 32725971, 33971107, 36549504]; PTGES [PMID 15788148, 17369862, 19428335, 20042640]; PTGES2 [PMID 15788148]; PTGS1 [PMID 10231640, 10718109, 14508638, 15788148, 16894348, 17084486 and 1 more]; PTGS2 [PMID 7575673, 8621535, 8662662, 9266823, 9705326, 10231640 and 54 more]; PTMA [PMID 17079650, 18214930, 19442654]; PTPRD [PMID 27281273, 32725971, 36549504]; RFK [PMID 17079650, 18214930, 21308351]; SIRT1 [PMID 15788148, 20844277, 23257246]; SLC19A1 [PMID 25078587, 27605418]; SLC22A1 [PMID 24947867, 31672514]; SLC22A6 [PMID 16098483, 27377006, 27605418, 28890383]; SLC22A7 [PMID 12065749, 15901346, 27605418]; SLC22A8 [PMID 16098483, 27377006, 27605418, 28890383, 35019195]; SLC2A1 [PMID 17064664, 19080345]; SLC39A2 [PMID 17079650, 18214930, 18385089]; SLC46A1 [PMID 21879757, 27605418]; SLC7A11 [PMID 17079650, 18214930, 35234341]; SLCO1A2 [PMID 16702441, 24947867, 27605418, 31672514]; SLCO1B1 [PMID 16479312, 17079650, 18214930, 24712521, 24947867, 27605418 and 4 more].
IL13 has its state changed by SLCO1B3 [PMID 24947867, 29681089, 31672514, 32725971, 36549504]; SLCO2A1 [PMID 24947867, 31672514]; SLCO2B1 [PMID 24947867, 31672514]; SLCO5A1 [PMID 24947867, 31672514]; SNCA [PMID 17079650, 18214930, 27026137, 27424009]; SOD2 [PMID 14514642, 15130278, 15788148, 17079650, 18214930, 30477822 and 2 more]; TAB2 [PMID 32725971, 36549504]; TGFB1 [PMID 11260395, 14732287, 17079650, 18214930, 34769192]; TNF [PMID 1515551, 1993070, 9535218, 9576062, 10802230, 12743569 and 14 more]; TP53 [PMID 12967322, 17079650, 18214930]; TRPV1 [PMID 26599707, 32725971, 36549504]; TYR [PMID 17079650, 18214930, 20685355]; UBE2E2 [PMID 27281273, 32725971, 36549504]; VEGFA [PMID 15788148, 21681689]; VPS26A [PMID 27281273, 32725971, 36549504]; XPC [PMID 26655675, 32725971, 36549504].
IL13 is affected by 9-cis-retinoic acid [PMID 17118196]; Arsenic [PMID 27838757]; Arsenic Trioxide [PMID 19080345]; Calcimycin [PMID 12789233, 17950587, 21331654, 25451590]; Fidarestat [PMID 21203431]; Fulvic acid [PMID 21331654]; N-acetyl-L-cysteine [PMID 26138014]; N-ethyl-5'-carboxamidoadenosine [PMID 17696452]; Phytolaccoside E [PMID 36460195]; Resveratrol [PMID 22254182, 23224687, 23251493, 23557933]; Terfenadine [PMID 12925206]; acetone [PMID 21252390]; all-trans-retinoic acid [PMID 17118196]; anti-HIV agent [PMID 10202824]; antigen [PMID 16160912]; beclomethasone [PMID 17988555]; benzo[a]pyrene [PMID 27901495]; benzyl isothiocyanate [PMID 29667773]; bis(2-chloroethyl) sulfide; bucladesine [PMID 16083514]; budesonide [PMID 17988555]; butanal [PMID 26079696]; cadmium dichloride [PMID 12160620, 26138014]; cannabidiol [PMID 31250491]; chlorobenzene [PMID 18514500].
IL13 is affected by chlorpyrifos [PMID 22265773]; colforsin daropate hydrochloride [PMID 16083514]; dexamethasone [PMID 12077271, 27568862]; emamectin benzoate [PMID 36269090]; epinastine [PMID 16534218]; etazolate [PMID 16083514]; ethambutol [PMID 27933861]; fisetin [PMID 12789233]; fragrance [PMID 24768652]; gadodiamide [PMID 19404939]; gadolinium trichloride [PMID 19404939]; gemcitabine [PMID 20531411]; glutathione [PMID 17079650, 18214930]; hydrogen peroxide [PMID 29667773]; leflunomide [PMID 26091108]; lipopolysaccharide [PMID 17079650, 19020770, 27568862, 28065790, 32800949, 33727093 and 2 more]; malathion [PMID 37047231]; methotrexate [PMID 27605418]; methylarsonous acid [PMID 20045430]; nickel atom [PMID 24768652, 25583101]; nitrogen dioxide [PMID 28669936]; nitrososulfamethoxazole [PMID 22331489]; ochratoxin A [PMID 29098329]; organophosphorus compound [PMID 23557688]; paraquat [PMID 36108500].
IL13 is affected by pesticide [PMID 23557688]; phorbol 13-acetate 12-myristate [PMID 10428506, 21331654]; phosmet [PMID 22265773]; phthalic anhydride [PMID 14599759, 21252390]; polycyclic arene [PMID 25048800]; pomalidomide [PMID 15292067]; prednisone [PMID 15523430]; prostaglandin E2 [PMID 15788148]; quercetin [PMID 31672514]; rifampicin [PMID 27933861]; rolipram [PMID 16083514]; ruxolitinib [PMID 32725971]; silicon dioxide [PMID 22300531, 24211531]; sodium arsenite [PMID 12676792, 21281968]; theophylline [PMID 16083514]; thimerosal [PMID 17079650]; thioacetamide [PMID 27605418]; titanium dioxide [PMID 19695317]; triclosan [PMID 20507366]; valproic acid [PMID 29154799]; zearalenone [PMID 27757495].
IL13 is in a complex with GATA3.